Peroxisomal Beta-oxidative pathway contributes to the formation of C6–C1 aromatic volatiles in poplar
A peroxisomal β-oxidative pathway contributes to the formation of C6–C1 aromatic volatiles in poplar. Nathalie D Lackus, et al. Plant Physiol. 2021 Jun;186(2):891-909. PMC8195509, F7

Schematic overview of benzenoid (C6–C1) biosynthetic pathways in plants. Displayed are the peroxisomal β-oxidative pathway investigated and two proposed nonoxidative cytosolic pathways in the biosynthesis of benzenoid compounds from the common precursor cinnamic acid. Already known enzymatic steps from plants are displayed with solid arrows, unknown enzymatic steps with dashed arrows. Enzymes investigated in this study are highlighted in red, already characterized enzymes from other plants are displayed in black. BALDH, benzaldehyde dehydrogenase; BEBT, benzoyl-CoA:benzyl alcohol O-benzoyltransferase; BSMT, benzoic acid/salicylic acid methyltransferase; 4CL, 4-coumarate CoA-ligase; CoA, Coenzyme A; 3H3PP, 3-hydroxy-3-phenylpropionic acid; 3H3PP-CoA, 3-hydroxy-3-phenylpropanoyl-CoA; 3O3PP, 3-oxo-3-phenylpropanoyl-CoA; PAL, phenylalanine ammonia lyase; TE, thioesterase.
